One subsystem of iUMNK88_1353, a genome-scale metabolic model of Escherichia coli UMNK88: 15 reactions and 14 genes.

1. Tricarballylate transport into periplasm
   Tricarballylate [extracellular space] => Tricarballylate [periplasm]

2. Octadecenoate transport via proton symport
   H+ [periplasm] + Octadecenoate (n-C18:1) [periplasm] => H+ [cytosol] + Octadecenoate (n-C18:1) [cytosol]
   Genes: UMNK88_2899

3. L-leucine transport in via sodium symport
   L-Leucine [periplasm] + Sodium [periplasm] <=> L-Leucine [cytosol] + Sodium [cytosol]
   Genes: brnQ [UMNK88_451]

4. Glycine betaine transport via proton symport (periplasm)
   Glycine betaine [periplasm] + H+ [periplasm] <=> Glycine betaine [cytosol] + H+ [cytosol]
   Genes: UMNK88_4975

5. Hexadecanoate transport via proton symport
   H+ [periplasm] + Hexadecanoate (n-C16:0) [periplasm] => H+ [cytosol] + Hexadecanoate (n-C16:0) [cytosol]
   Genes: UMNK88_2896

6. 1-deoxy-d-xyluose transport
   1-deoxy-D-xylulose [extracellular space] <=> 1-deoxy-D-xylulose [periplasm]
   Genes: UMNK88_275 or UMNK88_1782 or UMNK88_2764

7. Chitobiose transport via PTS
   Chitobiose [periplasm] + Phosphoenolpyruvate [cytosol] => Chitobiose-6-phosphate [cytosol] + Pyruvate [cytosol]
   Genes: lacF [UMNK88_2200] and UMNK88_2202 and celB [UMNK88_2201] and UMNK88_3017 and ptsP [UMNK88_3018] Closed in the default model.

8. 4-hydroxy-L-threonine transport
   4-Hydroxy-L-threonine [extracellular space] <=> 4-Hydroxy-L-threonine [periplasm]
   Genes: UMNK88_275 or UMNK88_1782 or UMNK88_2764

9. Inositol transport in via proton symport
   H+ [extracellular space] + Myo-Inositol [extracellular space] <=> H+ [cytosol] + Myo-Inositol [cytosol]

10. Nicotinamide riboside transport
   N Ribosylnicotinamide [periplasm] => N Ribosylnicotinamide [cytosol]
   Genes: pnuC [UMNK88_790]

11. Octadecanoate transport via proton symport
   H+ [periplasm] + Octadecanoate (n-C18:0) [periplasm] => H+ [cytosol] + Octadecanoate (n-C18:0) [cytosol]
   Genes: UMNK88_2899

12. L-gulonate transport
   L-gulonate [extracellular space] <=> L-gulonate [periplasm]
   Genes: UMNK88_275 or UMNK88_1782 or UMNK88_2764

13. Tetradecanoate transport via proton symport
   H+ [periplasm] + Tetradecanoate (n-C14:0) [periplasm] => H+ [cytosol] + Tetradecanoate (n-C14:0) [cytosol]
   Genes: UMNK88_2901

14. Dodecanoate transport via proton symport
   Dodecanoate (n-C12:0) [periplasm] + H+ [periplasm] => Dodecanoate (n-C12:0) [cytosol] + H+ [cytosol]
   Genes: UMNK88_2901

15. Myo-inositol transport
   H+ [periplasm] + Myo-Inositol [periplasm] => H+ [cytosol] + Myo-Inositol [cytosol]

Subsystem: Transport